Caption: Gene switch blueprint. Genetic circuits have distinct sensor, processor, and effector modules. Gene switches are categorized depending on the nature of the inducer. Chemical induction can be triggered by small molecules such as antibiotics, vitamins, food additives, inhalable substances, cosmetics, short peptides, and hormones, or larger molecules like antibodies. Conversely, traceless switches are trigger‐inducible by various forms of energy such as light, sound, electricity, magnetism, or heat. Trigger‐sensing is achieved through various tools such as G‐protein coupled receptors (GPCRs), synthetic receptors, ion channels, dimerization domains, and designer peptides. The input signal is then cellularly processed through either endogenous signaling pathways (e.g., Ca2+‐dependent, nuclear factor of activated T cells (NFAT) pathway, cyclic adenosine monophosphate (cAMP)‐dependent cAMP response element (CRE) pathway, sterol response element (SRE) pathway, nuclear factor kappa light chain enhancer of activated B cells (NFκB) signaling, reactive oxygen species (ROS)/heat shock protein (HSP)‐dependent stress response), and exogenous signaling pathways involving synthetic promoters, or protein/RNA switches. Ultimately, the processed input signal is rewired to the desired output, which, depending on the application, can be expression of therapeutic or reporter proteins, cell behavioral modulation, or differentiation control
Paper: Traceless Regulation of Genetic Circuitry. Gokberk Unal, et al. Adv Sci (Weinh). 2026 Feb;13(10). PMC12915179, F1
Pathway figure: Gene switch blueprint
